Candidate Homo sapiens genes, from OCR of the figure and alias matching: PLG, CHRM3, PLCG2, TRIM25, TLR3, UCP1, GSK3B, CD40, IRF3, CD86, IL6, MT-CO2, MIP, ELL, AGT, CHRM2, EGFR, REN, PTPN2, STAT3, CPA3, ACE, CTSA, NLN, PLN, MME, ANPEP, CDK2, LNPEP, PIM1, NOS2

Caption: Distribution of target proteins on the compressed ‘influenza-related pathway’. Pathways are marked in pink and our putative drug targets are marked in green. Arrows indicate activation, T-arrows indicated inhibition, and segments indicate actions that can either be activatory or inhibitory on the specific targets.
Paper: A novel systems pharmacology model for herbal medicine injection: a case using reduning injection. Haixing Yang, et al. BMC Complement Altern Med. 2014;14:430. PMC4506441, F5
Pathway figure: Distribution of target proteins on the compressed ‘influenza-related pathway’
